MNXR179661: R_Bc14

Reaction: L-Valine_biomass + a tRNAVal = L-Valyl-tRNA(Val)
Not balanced or not checked.
Compounds:
- L-Valine_biomass (MNXM527831; seedM:cpd29817)
- a tRNAVal (MNXM90885; metacycM:VAL-tRNAs), C28H34N11O21P3*, charge -3, SMILES [*]OP(=O)([O-])OC[C@H]1O[C@@H](N2C=CC(N)=NC2=O)[C@H](O)[C@@H]1OP(=O)([O-])OC[C@H]1O[C@@H](N2C=CC(N)=NC2=O)[C@H](O)[C@@H]1OP(=O)([O-])OC[C@H]1O[C@@H](N2C=NC3=C(N)N=CN=C32)[C@H](O)[C@@H]1O
- L-Valyl-tRNA(Val) (MNXM741267; seedM:cpd12133)

The same reaction in each source database:
- ModelSEED rxn31121 (R_Bc14): L-Valyl-tRNA(Val) = tRNA(Val) + L-Valine_biomass
